# plasminogen activator, tissue type
Class: enzyme
Family: S1: Chymotrypsin
Genes: human PLAT; mouse Plat; rat Plat

Ligands:
1. Dup-714 (inhibitor, inhibition; pKi 8.2; human)